METAP2 (methionyl aminopeptidase 2)
Signalling relations curated in SPIKE. Organism: Homo sapiens.

Upstream: E2F4 activates (+) METAP2 by transcription regulation. CDTYPE:UNKNOWN_TRANSITION
CELLDESIGNER_TYPE: TRANSCRIPTIONGenerated from Curie catalysis cre1135 and reaction (re1135) [Calzone 2008, PMID 18319725]